S-adenosyl-L-methionine:tRNA guanine N1-methyltransferase
KEGG reaction R00597
Also called: S-adenosyl-L-methionine:tRNA (guanine-N1-)-methyltransferase

Equation:
S-Adenosyl-L-methionine + tRNA guanine <=> S-Adenosyl-L-homocysteine + tRNA containing N1-methylguanine

Compounds:
S-Adenosyl-L-methionine (C00019, C15H22N6O5S)
S-Adenosyl-L-homocysteine (C00021, C14H20N6O5S)
tRNA guanine (C01977, C10H14N5O8P(C5H8O6PR)n(C5H8O6PR)n)
tRNA containing N1-methylguanine (C04157, C11H16N5O8P(C5H8O6PR)n(C5H8O6PR)n)

Substrate-product pairs:
S-Adenosyl-L-methionine / S-Adenosyl-L-homocysteine (RC00003)
tRNA guanine / tRNA containing N1-methylguanine (RC00334)

Enzymes:
tRNA (guanine37-N1)-methyltransferase (EC 2.1.1.228)

Orthologs:
tRNA (guanine37-N1)-methyltransferase (trmD, K00554): E. coli trmD
tRNA (guanine37-N1)-methyltransferase (TRM5, TRMT5, K15429): human TRMT5; budding yeast TRM5; Arabidopsis AT3G56120, AT4G27340

Cross-references:
RHEA: 36902
